Automatic matches of the figure's words to Homo sapiens gene names (unchecked): NLRP3, GSDMD, NLRC4, NAIP, LTA, NLRP1, IL1B, CD4, NLRP6, AIM2, NLRC3, TRAF6, MAVS, NLRX1

Caption: Activation of NLRs, non‐canonical and canonical inflammasomes. Structure and activating ligands of canonical NLRP3, NLRC4, NLRP1 (human NLRP1 inflammasome contains PYD, mouse NLRP1 does not), NLRP6 and AIM2 inflammasomes, as well as non‐canonical NLRP3 inflammasome, and NLRC3 and NLRX1, which are non‐inflammasome forming NLRs. Human and mouse NLRs and AIM2 get activated in response to distinct ligands. Double‐stranded RNA (dsRNA) is an activator of human NLRP1 while anthrax lethal toxin activates murine NLRP1B. NLRC4 inflammasome gets activated by T3SS/T4SS indirectly by detecting flagellin, or directly by detecting the T3SS rod protein. Mouse NAIP5 and 6 detect flagellin, mouse NAIP 1 and 2 as well as human NAIP respond to proteins of type III secretion systems (T3SS). Upon ligand binding, NAIP and NLRC4 assemble into an oligomerized inflammasome. Among several bacterial ligands of AIM2, Francisella tularensis and Listeria monocytogenes act as activators of mouse AIM2 inflammasome. DNA and RNA viruses are ligands to mostly human AIM2 inflammasome. Canonical activation of inflammasomes results in oligomerization of ASC into speck complexes, recruiting pro‐caspase 1 leading to self‐cleavage and activation of caspase 1. Caspase 1 cleaves pro‐IL‐1β (produced by NFκB‐induced upregulation) and pro‐IL‐18, as well as GSDMD cleavage. The N‐terminal fragment of GSDMD forms pores on the cell membrane and enables secretion of IL‐1β and IL‐18, with subsequent pyroptosis. Non‐canonical NLRP3 inflammasome activation occurs via human caspase 4 and 5 or murine caspase 11. Sensing of intracellular LPS by pro‐caspase 11 leads to caspase 11 activation and subsequent GSDMD cleavage, as well as K+ efflux promoting the activation of NLRP3‐ASC‐caspase 1 pathway
Paper: Metabolic regulators of enigmatic inflammasomes in autoimmune diseases and crosstalk with innate immune receptors. Gisela Jimenez‐Duran, et al. Immunology. 2021 Aug;163(4):348-362. PMC8274167, F1
Pathway figure: Metabolic regulators of enigmatic inflammasomes in autoimmune diseases and crosstalk with innate immune receptors
